MNXR119579: reaction in the MetaNetX namespace

Reaction: L-aspartate + 4-(beta-D-ribofuranosyl)phenol 5'-phosphate + ATP = 4-(beta-D-ribofuranosyl)-N-succinylaminobenzene 5'-phosphate + 2 H(+) + ADP + phosphate
Mass and charge balanced.
Compounds:
- L-aspartate (MNXM1364497; chebi:29991), C4H6NO4, charge -1, SMILES [NH3+][C@@H](CC(=O)[O-])C(=O)[O-]
- 4-(beta-D-ribofuranosyl)phenol 5'-phosphate (MNXM147814; chebi:82767), C11H13O8P, charge -2, SMILES O=P([O-])([O-])OC[C@H]1O[C@@H](C2=CC=C(O)C=C2)[C@H](O)[C@@H]1O
- ATP (MNXM3; chebi:30616), C10H12N5O13P3, charge -4, SMILES NC1=NC=NC2=C1N=CN2[C@@H]1O[C@H](COP(=O)([O-])OP(=O)([O-])OP(=O)([O-])[O-])[C@@H](O)[C@H]1O
- 4-(beta-D-ribofuranosyl)-N-succinylaminobenzene 5'-phosphate (MNXM147816; metacycM:CPD-16965), C15H16NO11P, charge -4, SMILES O=C([O-])C[C@H](NC1=CC=C([C@@H]2O[C@H](COP(=O)([O-])[O-])[C@@H](O)[C@H]2O)C=C1)C(=O)[O-]
- H(+) (MNXM1; mnx:PROTON), H, charge 1, SMILES [H+]
- ADP (MNXM40333; chebi:456216), C10H12N5O10P2, charge -3, SMILES NC1=NC=NC2=C1N=CN2[C@@H]1O[C@H](COP(=O)([O-])OP(=O)([O-])[O-])[C@@H](O)[C@H]1O
- phosphate (MNXM9; chebi:43474), HO4P, charge -2, SMILES [H]OP(=O)([O-])[O-]
EC numbers: 6.3.1

The same reaction in each source database:
- MetaCyc RXN-15741: 4-(beta-D-ribofuranosyl)hydroxybenzene 5'-phosphate + L-aspartate + ATP => 4-(beta-D-ribofuranosyl)-N-succinylaminobenzene 5'-phosphate + ADP + phosphate + 2 H+
- ModelSEED rxn44206: ATP + L-Aspartate + 4-(beta-D-ribofuranosyl)hydroxybenzene 5'-phosphate = ADP + Phosphate + 2 H+ + 4-(beta-D-ribofuranosyl)-N-succinylaminobenzene 5'-phosphate
